A KEGG ortholog group

Functional classification
- KEGG Orthology (KO) > Brite Hierarchies > Protein families: genetic information processing > Chaperones and folding catalysts
- Chaperones and folding catalysts > Other chaperones and cochaperones > Others

Name of this ortholog: hydrogenase nickel incorporation protein HypA/HybF
KEGG ortholog K04651
Symbol: hypA, hybF

Genes in model organisms
- Escherichia coli K-12 MG1655: hypA, hybF
- Synechocystis sp. PCC 6803: sll1078, hypA

Cross-references
- COG: COG0375

References
- Hansel A et al. Cloning and characterisation of a hyp gene cluster in the filamentous cyanobacterium Nostoc sp. strain PCC 73102. FEMS Microbiol Lett 201:59-64 (2001) doi:10.1111/j.1574-6968.2001.tb10733.x
